multi-step regulation of transcription by pitx2
Signed pathway graph from BioCarta. Organism: Homo sapiens.
Genes (23): APC, AXIN1, CCND2, CSNK2A1, CTNNB1, DKK1, DKK2, DVL1, FRAT1, FZD1, GSK3B, HDAC1, KREMEN2, LDB1, LEF1, LRP6, MED1, PITX2, PPP2R5D, PROC, TRRAP, WIF1, WNT1

- LEF1 is released or formed from HDAC/LEF1
- LEF1 activates transcription of (+) PITX2
- LDB1 activates or gives rise to (+) HDAC1; Pitx2/Ldb1
- CK-1 activates or gives rise to (+) DVL1
- CSNK2A1 activates or gives rise to (+) DVL1
- DKK1/LRP6/KRM2 is a complex of KREMEN2, LRP6, DKK1
- DKK2/LRP6/KRM2 is a complex of KREMEN2, LRP6, DKK2
- LRP6/FRIZZLED is a complex of FZD1, LRP6
- NAKED inhibits (-) DVL1
- WNT/LRP6/FRIZZLED is a complex of WIF1, WNT1, LRP6/FRIZZLED
- WNT/LRP6/FRIZZLED activates or gives rise to (+) DVL1
- DVL1 activates or gives rise to (+) PPP2R5D
- PPP2R5D activates or gives rise to (+) AXIN1
- Pitx2/HDAC is a complex of HDAC1, PITX2
- Pitx2/HDAC activates or gives rise to (+) HDAC1; Pitx2/Ldb1
- HDAC1 is released or formed from CTNNB1, p300/CBP, PPARBP, Tip60/TRRAP, Pitx2/HDAC, HDAC/LEF1
- Pitx2/Ldb1 activates transcription of (+) CCND2
- Tip60/TRRAP/Pitx2 is a complex of CTNNB1, PPARBP, Tip60/TRRAP, Pitx2/HDAC
- Tip60/TRRAP/Pitx2 activates transcription of (+) CCND2
- p300/CBP/Pitx2 is a complex of CTNNB1, p300/CBP, Pitx2/HDAC
- p300/CBP/Pitx2 activates transcription of (+) CCND2
- CTNNB1 is released or formed from AXIN/APC/beta-catenin
- CTNNB1 activates or gives rise to (+) Pitx2/Ldb1; PROC; AXIN1; CTNNB1
- AXIN/APC/beta-catenin is a complex of PROC, AXIN1, CTNNB1
- AXIN1 is released or formed from FRAT1, DVL1, GSK3B, AXIN/APC/beta-catenin
- AXIN1 activates or gives rise to (+) CTNNB1; PROC
- PROC is released or formed from AXIN/APC/beta-catenin
- PROC activates or gives rise to (+) CTNNB1; PROC; AXIN1